Pathway figure: FADD-DD–induced apoptosis signaling in normal prostate epithelial cells
Paper: Caspase- and Serine Protease-dependent Apoptosis by the Death Domain of FADD in Normal Epithelial Cells. Jacqueline Thorburn, et al. Mol Biol Cell. 2003 Jan;14(1):67-77. PMC140228, F9
Automatic matches of the figure's words to Homo sapiens gene names (unchecked): FADD, ERVK-8, ERVK-10, ERVK-9, ERVK-21, ERVK-18, ERVK-25, ERVK-24, ERVK-19, CASP1, CASP2, CASP4, CASP5, CASP6, CASP8, CASP9, CASP10, CASP12, CASP14, CASP3, CASP7

Caption: Model of FADD-DD–induced apoptosis signaling in normal prostate epithelial cells. FADD-DD works through unidentified effectors to activate caspase 9 through a mitochondrial caspase activation pathway that is Bcl-xL sensitive. This leads to the activation of effector caspases, which cause cell death that is associated with membrane blebbing and cellular fragmentation. In addition, a serine protease pathway is activated that can be inhibited by AEBSF but not by Bcl-xL, which causes cell death that is associated with cell rounding and detachment. This pathway is not activated in prostate cancer cells because these cells possess defects in effector molecules that mediate the death domain signal.
